Organism: Homo sapiens

Regulation collected from pathway and interaction resources:
- Binding partners, no direction known: CEBPB [KEGG]; FOS [KEGG]; NFKB1 [KEGG]; S100A16 [HPRD, HuRI, IntAct, SPIKE; PMID 16189514, 25416956, 32296183]

Intercellular roles and location: extracellular, intracellular, ligand, secreted
NetPath pathways: Epidermal growth factor receptor (EGFR)

Target: S100A14
Identifier: Q9HCY8
Protein name: Protein S100-A14